Pathway figure: HCMV-mediated inflammatory signalling pathways to foster a pro-tumour microenvironment in cancer
Paper: HCMV as an Oncomodulatory Virus in Ovarian Cancer: Implications of Viral Strain Heterogeneity, Immunomodulation, and Inflammation on the Tumour Microenvironment and Ovarian Cancer Progression. Chrissie Giatrakis, et al. Biomolecules. 2025 Dec;15(12). PMC12731041, F3

Caption: HCMV-mediated inflammatory signalling pathways to foster a pro-tumour microenvironment in cancer. During active infection, HCMV gene US28 constitutively activates NF-κB which is a regulator of pro-inflammatory enzymes such as cyclooxygenase-2 (COX-2) and 5-lipoxygenase (5-LO) [15,20,60]. Activation of COX-2 by NF-κB results in the production of prostaglandins such as PGE2 which can upregulate pro-inflammatory cytokines (such as interleukin-6; IL-6) as well as immunosuppressive cytokines (such as interleukin-10; IL-10) [15,20]. HCMV-mediated upregulation of COX-2 has been observed in various cancers [10,15,20,60,139]. 5-LO expression is also upregulated with HCMV infection, resulting in the metabolism of arachidonic acid to form leukotrienes which are implicated as pro-inflammatory mediators and contributors to cancer progression, immune evasion, and metastasis [15,20]. The upregulation of PGE2 and leukotrienes can attract inflammatory cells to the site of infection which promote inflammation of the tumour microenvironment (TME) [20]. The inflammatory TME may form favourable conditions for tumour progression as well as HCMV replication. In addition, COX-2 can be induced by inflammatory cytokines such as IL-6 and tumour necrosis factor-alpha (TNF-α) [20]. 5-LO is stimulated by transforming growth factor-beta (TGF-β), another pro-inflammatory mediator present in the TME [20]. These factors further drive inflammation in the TME which can promote reactivation and replication of HCMV. US28 also stimulates the activity of vascular endothelial growth factor (VEGF) via its activation of NF-κB, which can promote angiogenesis [60]. Further, HCMV can also promote inflammation via the prolactin/prolactin receptor (PRLR) axis [140,141,143,144]. Prolactin interacts with its receptor, PRLR, to promote activation of the Janus-associated kinase (JAK)/signal transducer and activator of transcription (STAT) pathway which is a key pathway involved in inflammatory signalling [144]. PRLR may also induce NF-κB which further drives inflammation [144]. Therefore, HCMV can directly promote inflammation in the TME via a number of pro-inflammatory mediators, which can also act in a positive feedback mechanism to further drive inflammation, tumour progression, and viral reactivation. Created in https://BioRender.com
